Reaction: 2 H(+) + 3-chloro-cis,cis-muconate = 4-chlorocatechol + O2
Mass and charge balanced.
Compounds:
- H(+) (MNXM1; mnx:PROTON), H, charge 1, SMILES [H+]
- 3-chloro-cis,cis-muconate (MNXM2186; chebi:17589), C6H3ClO4, charge -2, SMILES O=C([O-])/C=C\C(Cl)=C/C(=O)[O-]
- 4-chlorocatechol (MNXM2332; chebi:27772), C6H5ClO2, charge 0, SMILES OC1=C(O)C=C(Cl)C=C1
- O2 (MNXM735438; chebi:15379), O2, charge 0, SMILES O=O

The same reaction in each source database:
- KEGG: 4-Chlorocatechol + Oxygen <=> 3-Chloro-cis,cis-muconate
- MetaCyc: 4-chlorocatechol + dioxygen => 2 H+ + 3-chloro-cis,cis-muconate
- Rhea: 4-chlorocatechol + O2 = 3-chloro-cis,cis-muconate + 2 H(+)
- ModelSEED: O2 + 4-Chlorocatechol = 2 H+ + 3-Chloro-cis,cis-muconate

Names: R04258; catechol 1,2-dioxygenase
EC numbers: 1.13.11.1 (catechol 1,2-dioxygenase); 1.13.11.M6
Source identifiers: KEGG R04258, MetaCyc RXN-9870, Rhea 48576, ModelSEED rxn02969
MetaNetX MNXR108765
